Summary of strigolactone biosynthetic and signaling pathways
A Dual Role of Strigolactones in Phosphate Acquisition and Utilization in Plants. Olaf Czarnecki, et al. Int J Mol Sci. 2013 Apr;14(4):7681-7701. PMC3645710, F2

Summary of strigolactone biosynthetic and signaling pathways. The biosynthesis involves two carotenoid cleavage dioxygenases, CCD7 (MAX3, RMS5, D17/HTD1, DAD3) and CCD8 (MAX4, RMS1, D10, DAD1), one cytochrome P450 monooxygenase (MAX1) and one novel iron-containing protein (D27) [,,–]. In Medicago, SL biosynthesis also requires GRAS-type transcription factors NODULATION SIGNALING PATHWAY1 (NSP1) and NSP2 []. SL signaling involves MAX2/RMS4/D3 [], an F-box leucine-rich protein and DWARF14 (D14)/DAD2/D88/HTD2 [–], a member of α/β-fold hydrolase superfamily. Potential downstream component in the SL pathway, such as members of the TCP family of transcription factors, are not shown in the chart.

Possible Homo sapiens genes, matched automatically to the figure's text: DAD1, SH2D3A, RTN2, BCAR3, CHRFAM7A, CYP2B6, HTD2
